Carphenazine maleate (USAN)
KEGG drug D02644
Also called: Proketazine (TN)

## Properties
- Formula: C24H31N3O2S. (C4H4O4)2
- Exact mass: 657.2356
- Mol weight: 657.73

## Efficacy
- Antipsychotic, Dopamine receptor antagonist

## Targets
- DRD1
- DRD2

## Pathways of the targets
- Neuroactive ligand-receptor interaction (hsa04080)
- Dopaminergic synapse (hsa04728)

## Interactions
- Drug interaction

## Class
- Neuropsychiatric agent
- DG03200  Antipsychotic agent
- DG01905  Phenothiazine antipsychotics

## Classification
- Drug groups > Neuropsychiatric agent > DG03200  Antipsychotic agent > DG01905  Phenothiazine antipsychotics
- Target-based classification of drugs > G Protein-coupled receptors > Rhodopsin family > Dopamine > DRD1
- Target-based classification of drugs > G Protein-coupled receptors > Rhodopsin family > Dopamine > DRD2

## Comment
- Phenothiazine derivative

## Cross-references
- CAS: 2975-34-0
- PubChem: 17396814
- ChEBI: 51241
- LigandBox: D02644
- NIKKAJI: J220.106B
